Candidate Homo sapiens genes, from OCR of the figure and alias matching: TLR4, MYD88, IL6, ICAM1, VCAM1

Caption: (A) Schematic diagram of LPS clearance: LPS entering the systemic circulation binds to HDL in the blood to form an LPS–HDL complex. This complex circulates through the bloodstream and binds to endocytosis receptors on the surface of LSECs, primarily stabilized proteins. It is then transported intracellularly to lysosomes, where the LPS clearance effect is exerted. (B) Schematic diagram of the TLR4 signaling pathway: LPS entering the systemic circulation binds to LBP in the blood to form a complex. This complex interacts with TLR4 receptors on the surface of LSECs, activating the signaling pathway. When the MYD88 pathway is activated, it interacts with the downstream NF-KB pathway, promoting the release of TNF-α, IL-6, and IL-1β. When the TRIF pathway is activated, it stimulates the release of proteins such as selectins, ICAM-1, and VCAM-1, influencing the progression of inflammatory responses
Paper: Research Progress on the Immune Function of Liver Sinusoidal Endothelial Cells in Sepsis. Xinrui Wang, et al. Cells. 2025 Mar;14(5). PMC11899273, F2
Pathway figure: Schematic diagram of LPS clearance: LPS entering the systemic circulation binds to HDL in the blood to form an LPS–HDL complex
